Organism: Homo sapiens
Source: OmniPath curated transcription factor targets

Targets, with the resources that list them (1):
- TAF1B (TATA-box binding protein associated factor, RNA polymerase I subunit B): CollecTRI, TRRUST; PMID 10082553

Transcription factor: UBTF (upstream binding transcription factor)
